# FAP: IL4/IL13 induction
Organism: Homo sapiens
SIGNOR pathway: SIGNOR-FapIL4

Eosinophils are the main source of IL4 and IL13. These cytokines are able to activate fibro/adipogenic progenitors making them secrete a number of cytokines and growth factors important for satellite cell differentiation. IL4R acts through STAT6 transcription factor to transcribe a number of genes involved in muscle regeneration. The IL4R pathway is also able to repress the adipogenic fate of FAPs through the inhibition of PPAR gamma, a master regulator of adipogenesis.

Causal relations, from stimulus to outcome:
IL4 (Interleukin-4) up-regulates the activity of IL4R by binding.
  Evidence (PMID 18852293; Homo sapiens, macrophage): IL-4 signals through the type I (IL-4Ralpha/common gamma-chain [gammac]) and the type II (IL-4Ralpha/-13Ralpha1) IL-4 receptors, whereas IL-13 utilizes only the type II receptor.

IL4 up-regulates IL4R by binding.
  Evidence (PMID 10219247; in vitro): Nterleukin-4 (il-4) is a principal regulatory cytokine during an immune response and a crucial determinant for allergy and asthma. Il-4 binds with high affinity and specificity to the ectodomain of the il-4 receptor alpha chain (il4-bp).
  Evidence (PMID 12704343; Homo sapiens): IL-4R Is a 140-kd protein that binds il-4 with high affinity

IL13 (Interleukin-13) up-regulates the activity of IL4R by binding.
  Evidence (PMID 19880493; Homo sapiens): IL-4 and IL-13 have overlapping but distinct effects on MFs, dependent on a common IL-4R, with profound changes in the expression of a range of cellular proteins and functions broadly implicated in the regulation of inflammation and repair.

IL13 up-regulates IL4R by binding.
  Evidence (PMID 12704343; Homo sapiens): Both il-4 and il-13 use the IL-4R Chain as a component of their receptors.

IL4R (Interleukin-4 receptor subunit alpha) up-regulates the activity of JAK1 by phosphorylation.
  Evidence (PMID 23124025; Homo sapiens, macrophage): Although the receptor-associated tyrosine kinases Jak2 and Tyk2 are activated after the recruitment of IL-13 to its receptor (containing IL-4R and IL-13R1), IL-4 stimulates Jak1 activation.

IL4R up-regulates the activity of JAK2 by phosphorylation.
  Evidence (PMID 18852293; Homo sapiens, macrophage): Downstream intracellular signaling from the IL-4IL-4Rc complex involves activation of the Jak1 and Jak3 kinases, phosphorylation of the Stat6 transcription factor, and activation of the insulin receptor substrate (IRS)-2 and Dok2-signaling intermediates. IL-13 initially binds to IL-13R1 with intermediate affinity, and then heterodimerizes with IL-4R. The IL-13IL-13R1IL-4R complex activates the Tyk2, Jak2, and Jak1 kinases and Stat6.

IL4R up-regulates JAK1 (indirect).
  Evidence (PMID 7538655; Homo sapiens): We demonstrate that il4r triggering induced the tyrosine phosphorylation of jak3

IL4R up-regulates JAK1 by binding.
  Evidence (PMID 12704343; Homo sapiens, T-lymphocyte, macrophage, monocyte, muscle, lung, smooth muscle): IL-4Rα, γc, and IL-13Rα1 all contain proline-rich box-1 regions that bind jak1, jak3, and tyk2, respectively. Il-4 uses the type ii receptor, and IL-13R1 Binds tyk2. Il-13 results in activation of jak1 and tyk2 in hematopoietic and nonhematopoietic cells.

JAK2 (Tyrosine-protein kinase JAK2) up-regulates JAK2 by phosphorylation at Tyr868 (GSVEMCRyDPLQDNT), Tyr221 (IRAKIQDyHILTRKR), Tyr966 (QICKGMEyLGTKRYI).
  Evidence (PMID 20304997; Homo sapiens, HEK-293 cell): Tyrosines 868, 966, and 972 in the kinase domain of jak2 are autophosphorylated and required for maximal jak2 kinase activity
  Evidence (PMID 15143187; Homo sapiens, HEK-293 cell): Autophosphorylation of jak2 on tyrosines 221 and 570 regulates its activity with phosphorylation of tyrosine 221 increasing kinase activity

JAK2 up-regulates the activity of JAK2 by phosphorylation at Tyr221 (IRAKIQDyHILTRKR), Tyr637 (KFGSLDTyLKKNKNC), Tyr1007 (VLPQDKEyYKVKEPG), Tyr201 (DQTPLAIyNSISYKT), Tyr813 (NSLFTPDyELLTEND), Tyr972 (EYLGTKRyIHRDLAT).
  Evidence (PMID 15143187; Homo sapiens, HEK-293 cell): JAK2 is autophosphorylated on tyrosines 221 and 1007. tyrosines 221 and 570 in JAK2 may serve as regulatory sites in JAK2, with phosphorylation of tyrosine 221 increasing kinase activity and phosphorylation of tyrosine 570 decreasing kinase activity
  Evidence (PMID 19364823; Homo sapiens, HEK-293 cell; 16705160:The effect of Ser523 on Jak2 function was independent of Tyr570-mediated inhibition.): Analysis of in vitro autophosphorylated jak2while cytokine receptor stimulation mediates the phosphorylation of both tyr317 and tyr637, these residues oppositely regulate jak2-dependent signaling: the mutation of tyr317 enhances jak2 function, suggesting a role for the phosphorylation of tyr317 in the inhibition of jak2. Conversely, mutation of tyr637 reduces jak2 signaling, suggesting a role for the phosphorylation of this residue in the activation of jak2.
  Evidence (PMID 9111318; in vitro): Multiple autophosphorylation sites on Jak2, including Y1007 and Y1008. Activation of Jak2 catalytic activity requires phosphorylation of Y1007 in the kinase activation loop.
  Evidence (PMID 17027227; Chlorocebus aethiops, COS-7 cell): Site of Jak2 tyrosine autophosphorylation; namely, tyrosine 201. Jak2 tyrosine residue 201 was the principal mediator of SHP-2 binding as conversion of this tyrosine residue to phenylalanine abolished this interaction
  Evidence (PMID 15121872; Homo sapiens, HEK-293 cell; 16705160:The effect of Ser523 on Jak2 function was independent of Tyr570-mediated inhibition.): Tyrosine 813 is a site of jak2 autophosphorylation critical for activation of jak2 by sh2-b betawe show that phosphorylation of tyrosine 813 is required for the sh2 domain-containing adapter protein sh2-b beta to bind jak2 and to enhance the activity of jak2 and stat5b.
  Evidence (PMID 20304997; Homo sapiens, HEK-293 cell): Tyrosines 868, 966, and 972 in the kinase domain of jak2 are autophosphorylated and required for maximal jak2 kinase activity

JAK2 down-regulates the activity of JAK2 by phosphorylation at Tyr570 (VRREVGDyGQLHETE), Ser523 (GVSDVPTsPTLQRPT).
  Evidence (PMID 15143187; Homo sapiens, HEK-293 cell): JAK2 is autophosphorylated on tyrosines 221 and 1007. tyrosines 221 and 570 in JAK2 may serve as regulatory sites in JAK2, with phosphorylation of tyrosine 221 increasing kinase activity and phosphorylation of tyrosine 570 decreasing kinase activity
  Evidence (PMID 21841788; Homo sapiens): The jak2 jh2 domain functions as a negative regulator and is presumed to be a catalytically inactive pseudokinase, but the mechanism(s) for its inhibition of jak2 remains unknown. Here we show that jh2 is a dual-specificity protein kinase that phosphorylates two negative regulatory sites in jak2: ser523 and tyr570.

JAK2 acts, with unknown effect, on JAK2 by phosphorylation at Tyr1007 (VLPQDKEyYKVKEPG).
  Evidence (PMID 9111318; in vitro): Within the Jak2 kinase domain, there is a region that has considerable sequence homology to the regulatory region of the insulin receptor and contains two tyrosines, Y1007 and Y1008, that are potential regulatory sites. Y1007 and Y1008 are sites of trans- or autophosphorylation in vivo and in in vitro kinase reactions. Mutation of Y1007, or both Y1007 and Y1008, to phenylalanine essentially eliminated kinase activity, whereas mutation of Y1008 to phenylalanine had no detectable effect on kinase activity

JAK2 down-regulates JAK2 by phosphorylation at Tyr317 (TEQDLQLyCDFPNII).
  Evidence (PMID 19364823; Homo sapiens, HEK-293 cell; 16705160:the phosphorylation of Jak2 on Ser523 inhibits Jak2 activity and represents a novel mechanism for the regulation of Jak2-dependent cytokine signaling.): Analysis of in vitro autophosphorylated jak2while cytokine receptor stimulation mediates the phosphorylation of both tyr317 and tyr637, these residues oppositely regulate jak2-dependent signaling: the mutation of tyr317 enhances jak2 function, suggesting a role for the phosphorylation of tyr317 in the inhibition of jak2. Conversely, mutation of tyr637 reduces jak2 signaling, suggesting a role for the phosphorylation of this residue in the activation of jak2.

JAK2 up-regulates the activity of STAT6 by phosphorylation.
  Evidence (PMID 9852261; Homo sapiens): Stat6 activation is mediated through jak1 and jak2 tyrosine kinases.
  Evidence (PMID 18852293; Homo sapiens, macrophage): Downstream intracellular signaling from the IL-4IL-4Rc complex involves activation of the Jak1 and Jak3 kinases, phosphorylation of the Stat6 transcription factor, and activation of the insulin receptor substrate (IRS)-2 and Dok2-signaling intermediates. IL-13 initially binds to IL-13R1 with intermediate affinity, and then heterodimerizes with IL-4R. The IL-13IL-13R1IL-4R complex activates the Tyk2, Jak2, and Jak1 kinases and Stat6.

JAK1 (Tyrosine-protein kinase JAK1) up-regulates the activity of STAT6 by phosphorylation.
  Evidence (PMID 23124025; Homo sapiens, macrophage): IL-4-stimulated Stat6 activation is mediated by Jak1 whereas Tyk2 is required for Stat6 activation in IL-13-treated monocytes
  Evidence (PMID 9852261; Homo sapiens): Stat6 activation is mediated through jak1 and jak2 tyrosine kinases

STAT6 (Signal transducer and activator of transcription 6) down-regulates the activity of PPARG (indirect).
  Evidence (PMID 24948596; Mus musculus): IL-4 was shown to inhibit lipid accumulation in adipose tissue by a mechanism that includes activation of Stat6, which suppresses PPARα transcriptional activity

STAT6 increases the expression of PPARG by transcriptional regulation (indirect).
  Evidence (PMID 20508200; Homo sapiens, macrophage): Phosphorylated STAT6 dimerizes and translocates to the nucleus where it induces the expression of its target genes, including markers (Arg1, Chi3l3, Mrc1, Mgl1, and Retnla) and regulators (Pparalpha, Ppargamma and PGC-1?) of alternative activation.

PPARG (Peroxisome proliferator-activated receptor gamma) up-regulates Adipogenesis (phenotype) (indirect).
  Evidence (PMID 16150867; Mus musculus): Adipocyte differentiation is regulated largely through the actions of the peroxisome proliferator-activated receptor (PPAR) gamma nuclear receptor

Genes: IL13, IL4, IL4R, JAK1, JAK2, PPARG, STAT6